Glycan: (Fuc)1 (Gal)1 (Glcf)1 (*)2
KEGG glycan G12708

Properties
* Composition: (Fuc)1 (Gal)1 (Glcf)1 (*)2

Cross-references
* GlyTouCan: G08190UU
* JCGGDB: JCGG-STR006139

References
* Ray TC et al. Structure of the sidechain of lipopolysaccharide from Erwinia amylovora T. Eur J Biochem 170:357-61 (1987) PMID:3691526
